Reaction: O2 + Fe2+ + Heme + Indoleamine 2,3-dioxygenase <-> Enzyme-ferrous Fe(II) heme-O2 complex (SABIO-RK)

Homo sapiens: indoleamine 2,3-dioxygenase (EC 1.13.11.52), IDO1 (P14902). Source: The role of serine 167 in human indoleamine 2,3-dioxygenase: a comparison with tryptophan 2,3-dioxygenase (PMID 18370410).
  Indoleamine 2,3-dioxygenase + Heme + O2 + Fe2+ => Enzyme-ferrous Fe(II) heme-O2 complex
  Fe2+ + O2 + Indoleamine 2,3-dioxygenase + Heme => Enzyme-ferrous Fe(II) heme-O2 complex
  Fe2+ + O2 + Heme + Indoleamine 2,3-dioxygenase => Enzyme-ferrous Fe(II) heme-O2 complex
Homo sapiens: indoleamine 2,3-dioxygenase (EC 1.13.11.52), IDO1 (P14902). Source: Inhibition Mechanisms of Human Indoleamine 2,3 Dioxygenase 1 (PMID 29897749).
  Indoleamine 2,3-dioxygenase + Fe2+ + Heme + O2 => Enzyme-ferrous Fe(II) heme-O2 complex